Organism: not recorded
EC: 4.3.1.3

Reactions catalysed:
L-Histidine => Urocanic acid + Ammonia

Enzyme or complex: Histidine ammonia-lyase (hal.2, UniProt Q0VGW8)